Reactions and enzymes of one metabolic pathway
1. dimethylallyl diphosphate + isopentenyl diphosphate = diphosphate + geranyl diphosphate
   enzyme: dimethylallyltranstransferase (EC 2.5.1.1) [Homo sapiens FDPS, GGPS1; Mus musculus Fdps, Ggps1; Saccharomyces cerevisiae S288C ERG20, BTS1; Arabidopsis thaliana FPS1, FPS2, GGPPS1, GGPPS2, GGPP3, GGPP4, GGPP6, At2g18620, At3g14510, GGPPS9, At3g20160, At3g29430]; (2E,6E)-farnesyl diphosphate synthase (EC 2.5.1.10) [Homo sapiens FDPS, GGPS1; Mus musculus Fdps, Ggps1; Saccharomyces cerevisiae S288C ERG20, BTS1; Escherichia coli K-12 ispA; Arabidopsis thaliana FPS1, FPS2, GGPPS1, GGPPS2, GGPP3, GGPP4, GGPP6, At2g18620, At3g14510, GGPPS9, At3g20160, At3g29430; Bacillus subtilis subsp. subtilis str. 168 ispA]; geranylgeranyl diphosphate synthase (EC 2.5.1.29) [Homo sapiens GGPS1; Mus musculus Ggps1; Saccharomyces cerevisiae S288C BTS1; Arabidopsis thaliana GGPPS1, GGPPS2, GGPP3, GGPP4, GGPP6, At2g18620, At3g14510, GGPPS9, At3g20160, At3g29430, At3g32040, SPS1]; chrysanthemyl diphosphate synthase (EC 2.5.1.67); lavandulyl diphosphate synthase (EC 2.5.1.69)
   note: natural substrates
   ids: KEGG R01658; MetaCyc GPPSYN-RXN; SABIO-RK 1793; BRENDA BR47563
Gene names in square brackets are Swiss-Prot proteins with that EC number.

Pathway: geranyl diphosphate biosynthesis (MetaCyc pathway; reactions matched in BKMS-react)